The coronavirus entry and replication cycle within the human host
The HMOX1 Pathway as a Promising Target for the Treatment and Prevention of SARS-CoV-2 of 2019 (COVID-19). Neelu Batra, et al. Int J Mol Sci. 2020 Sep;21(17):6412. PMC7503392, F1

Schematic illustration of the coronavirus entry and replication cycle within the human host. (Image modified from BioRender Templates, also found in []).
